MNXR185293: reaction in the MetaNetX namespace

Reaction: (6Z,9Z,12Z)-octadecatrienoyl-CoA + 2 FERRICYTOCHROME-B5 + 2 H2O = 2 FERROCYTOCHROME-B5 + O2 + (9Z,12Z)-octadecadienoyl-CoA
Not balanced or not checked.

The same reaction in each source database:
- ModelSEED rxn43659: O2 + 2 H+ + Linoleoyl-CoA + 2 FERROCYTOCHROME-B5 = 2 H2O + gamma-Linolenoyl-CoA + 2 FERRICYTOCHROME-B5
